Curated chemical-gene interactions, Comparative Toxicogenomics Database
Organism: Rattus norvegicus

The compound results in decreased expression of:
- Il1b, S100a4, S100a6, S100a8, S100a9, Tnf (PMID 20667563)

Compound: miglitol (MeSH C045621)
